Pathway figure: Transcriptional Modulation Reveals Physiological Responses to Temperature Adaptation in Acrossocheilus fasciatus
Paper: Transcriptional Modulation Reveals Physiological Responses to Temperature Adaptation in Acrossocheilus fasciatus. Zhenzhu Wei, et al. Int J Mol Sci. 2023 Jul;24(14):11622. PMC10380296, F7
Candidate Homo sapiens genes, from OCR of the figure and alias matching: BOLL, SYK, BCR, CD19, IRS1, RAC1, PTEN, PI3, TSC2, BAD, CAPS, RXRA, MDM2, RHOB, COIL

Caption: Significantly DEGs identified by KEGG in PI3K-Akt signaling pathway (ko04151). The red box represents genes that are significantly up-regulated, and the blue box represents genes that are significantly down-regulated.
